Organism: Homo sapiens
Source: PhosphoSitePlus regulatory sites

Modified sites with a known effect (2):
- S763 phosphorylation: APRPVPGsPARDAPA | process: carcinogenesis, induced; cell growth, induced; signaling pathway regulation | PMID 22610972
- S922 phosphorylation: TESELRAsQEKISKM | function: protein stabilization; phosphorylation | process: carcinogenesis, inhibited; cell growth, inhibited; transcription, induced | note: p38 phosphorylation;  suppress ubiquitination/protein degradation | PMID 24240686

Protein: CROCC (ciliary rootlet coiled-coil, rootletin)
Protein type: Cytoskeletal
UniProt: Q5TZA2-2
